EC 4.3.2.10: imidazole glycerol-phosphate synthase (BRENDA) (part 2 of 2)

kcat/KM:
- 0.00042 mM-1 s-1 for L-glutamine (pH 8.0, 37°C, HisF mutant enzyme V12A); Thermotoga maritima [Lisi 2017]
- 0.00046 mM-1 s-1 for L-glutamine (pH 8.0, 37°C, wild-type enzyme); Thermotoga maritima [Lisi 2017]
- 0.000758 mM-1 s-1 for L-glutamine (pH 8.0, 30°C); Thermotoga maritima [Lisi 2018]
- 0.00087 mM-1 s-1 for L-glutamine (pH 8.0, 37°C, HisF mutant enzyme V48A); Thermotoga maritima [Lisi 2017]
- 0.00107 mM-1 s-1 for L-glutamine (pH 8.0, 37°C, HisF mutant enzyme D98A); Thermotoga maritima [Lisi 2017]
- 0.0018 mM-1 s-1 for L-glutamine (pH 8.0, 37°C, HisF mutant enzyme K19A); Thermotoga maritima [Lisi 2017]
- 0.0121 mM-1 s-1 for L-glutamine (pH 8.0, 40°C); Thermotoga maritima [Lisi 2018]
- 0.024 mM-1 s-1 for NH4+ (pH 7.0, 30°C); Saccharomyces cerevisiae [Chittur 2000]
- 0.03 mM-1 s-1 for NH4+ (pH 8.0, 30°C); Escherichia coli [Klem 1993]
- 0.0365 mM-1 s-1 for L-glutamine (pH 8.0, 50°C); Thermotoga maritima [Lisi 2018]
- 0.039 mM-1 s-1 for 5-[(5-phospho-1-deoxy-D-ribulos-1-ylamino)methylideneamino]-1-(5-phospho-beta-D-ribosyl)imidazole-4-carboxamide (30°C, pH 7.0, cosubstrate: NH4+, mutant enzyme K258A); Saccharomyces cerevisiae [Myers 2003]
- 0.054 mM-1 s-1 for L-glutamine (pH 8.0, 60°C); Thermotoga maritima [Lisi 2018]
- 0.0579 mM-1 s-1 for L-glutamine (pH 8.0, 37°C, HisF mutant enzyme D98A, activated by 1 mM 5-[(5-phospho-1-deoxy-D-ribulos-1-ylamino)methylideneamino]-1-(5-phospho-beta-D-ribosyl)imidazole-4-carboxamide); Thermotoga maritima [Lisi 2017]
- 0.0689 mM-1 s-1 for L-glutamine (pH 8.0, 70°C); Thermotoga maritima [Lisi 2018]
- 0.12 mM-1 s-1 for 5-[(5-phospho-1-deoxy-D-ribulos-1-ylamino)methylideneamino]-1-(5-phospho-beta-D-ribosyl)imidazole-4-carboxamide (30°C, pH 7.0, cosubstrate: NH4+, mutant enzyme K258R); Saccharomyces cerevisiae [Myers 2003]
- 0.121 mM-1 s-1 for L-glutamine (pH 8.0, 40°C, basal activity); Thermotoga maritima [Lisi 2018]
- 0.122 mM-1 s-1 for L-glutamine (pH 8.0, 37°C, HisF mutant enzyme V48A, activated by 1 mM 5-[(5-phospho-1-deoxy-D-ribulos-1-ylamino)methylideneamino]-1-(5-phospho-beta-D-ribosyl)imidazole-4-carboxamide); Thermotoga maritima [Lisi 2017]
- 0.166 mM-1 s-1 for L-glutamine (pH 8.0, 37°C, HisF mutant enzyme K19A, activated by 1 mM 5-[(5-phospho-1-deoxy-D-ribulos-1-ylamino)methylideneamino]-1-(5-phospho-beta-D-ribosyl)imidazole-4-carboxamide); Thermotoga maritima [Lisi 2017]
- 0.365 mM-1 s-1 for L-glutamine (pH 8.0, 50°C, basal activity); Thermotoga maritima [Lisi 2018]
- 0.46 mM-1 s-1 for 5-[(5-phospho-1-deoxy-D-ribulos-1-ylamino)methylideneamino]-1-(5-phospho-beta-D-ribosyl)imidazole-4-carboxamide (30°C, pH 7.0, cosubstrate: L-glutamine, mutant enzyme K258A); Saccharomyces cerevisiae [Myers 2003]
- 0.5 mM-1 s-1 for 5-[(5-phospho-1-deoxy-D-ribulos-1-ylamino)methylideneamino]-1-(5-phospho-beta-D-ribosyl)imidazole-4-carboxamide (30°C, pH 7.0, cosubstrate: L-glutamine, mutant enzyme R239H); Saccharomyces cerevisiae [Myers 2003]
- 0.544 mM-1 s-1 for L-glutamine (pH 8.0, 60°C, basal activity); Thermotoga maritima [Lisi 2018]
- 0.688 mM-1 s-1 for L-glutamine (pH 8.0, 70°C, basal activity); Thermotoga maritima [Lisi 2018]
- 0.758 mM-1 s-1 for L-glutamine (pH 8.0, 30°C, basal activity); Thermotoga maritima [Lisi 2018]
- 1.34 mM-1 s-1 for L-glutamine (pH 8.0, 37°C, HisF mutant enzyme V12A, activated by 1 mM 5-[(5-phospho-1-deoxy-D-ribulos-1-ylamino)methylideneamino]-1-(5-phospho-beta-D-ribosyl)imidazole-4-carboxamide); Thermotoga maritima [Lisi 2017]
- 1.4 mM-1 s-1 for 5-[(5-phospho-1-deoxy-D-ribulos-1-ylamino)methylideneamino]-1-(5-phospho-beta-D-ribosyl)imidazole-4-carboxamide (30°C, pH 7.0, cosubstrate: L-glutamine, mutant enzyme R239A); Saccharomyces cerevisiae [Myers 2003]
- 1.4 mM-1 s-1 for L-glutamine (pH 8.0, 25°C, wild-type enzyme HisHF); Thermotoga maritima [Beismann-Driemeyer 2001]
- 11 mM-1 s-1 for 5-[(5-phospho-1-deoxy-D-ribulos-1-ylamino)methylideneamino]-1-(5-phospho-beta-D-ribosyl)imidazole-4-carboxamide (30°C, pH 7.0, cosubstrate: NH4+, mutant enzyme K360A); Saccharomyces cerevisiae [Myers 2003]
- 110 mM-1 s-1 for 5-[(5-phospho-1-deoxy-D-ribulos-1-ylamino)methylideneamino]-1-(5-phospho-beta-D-ribosyl)imidazole-4-carboxamide (30°C, pH 7.0, cosubstrate: L-glutamine, mutant enzyme K360R); Saccharomyces cerevisiae [Myers 2003]
- 1200 mM-1 s-1 for 5-[(5-phospho-1-deoxy-D-ribulos-1-ylamino)methylideneamino]-1-(5-phospho-beta-D-ribosyl)imidazole-4-carboxamide (30°C, pH 7.0, cosubstrate: L-glutamine, wild-type enzyme); Saccharomyces cerevisiae [Myers 2003]
- 130 mM-1 s-1 for 5-[(5-phospho-1-deoxy-D-ribulos-1-ylamino)methylideneamino]-1-(5-phospho-beta-D-ribosyl)imidazole-4-carboxamide (30°C, pH 7.0, cosubstrate: L-glutamine, mutant enzyme K360A); Saccharomyces cerevisiae [Myers 2003]
- 1300 mM-1 s-1 for 5-[(5-phospho-1-deoxy-D-ribulos-1-ylamino)methylideneamino]-1-(5-phospho-beta-D-ribosyl)imidazole-4-carboxamide (pH 8.5, 25°C, ammonia-dependent reaction of isolated HisF subunit, wild-type); Thermotoga maritima [Beismann-Driemeyer 2001]
- 150 mM-1 s-1 for 5-[(5-phospho-1-deoxy-D-ribulos-1-ylamino)methylideneamino]-1-(5-phospho-beta-D-ribosyl)imidazole-4-carboxamide (30°C, pH 7.0, cosubstrate: NH4+, wild-type enzyme); Saccharomyces cerevisiae [Myers 2003]
- 2.08 mM-1 s-1 for L-glutamine (pH 8.0, 37°C, wild-type enzyme, activated by 1 mM 5-[(5-phospho-1-deoxy-D-ribulos-1-ylamino)methylideneamino]-1-(5-phospho-beta-D-ribosyl)imidazole-4-carboxamide); Thermotoga maritima [Lisi 2017]
- 2.8 mM-1 s-1 for 5-[(5-phospho-1-deoxy-D-ribulos-1-ylamino)methylideneamino]-1-(5-phospho-beta-D-ribosyl)imidazole-4-carboxamide (30°C, pH 7.0, cosubstrate: NH4+, mutant enzyme R239A); Saccharomyces cerevisiae [Myers 2003]
- 2.9 mM-1 s-1 for 5-[(5-phospho-1-deoxy-D-ribulos-1-ylamino)methylideneamino]-1-(5-phospho-beta-D-ribosyl)imidazole-4-carboxamide (30°C, pH 7.0, cosubstrate: NH4+, mutant enzyme R239H); Saccharomyces cerevisiae [Myers 2003]
- 265.2 mM-1 s-1 for 5-[(5-phospho-1-deoxy-D-ribulos-1-ylamino)methylideneamino]-1-(5-phospho-beta-D-ribosyl)imidazole-4-carboxamide (pH 8.0, 30°C, cosubstrate: NH4+); Escherichia coli [Klem 1993]
- 2980 mM-1 s-1 for L-glutamine (pH 8.0, 50°C, activated by 5-[(5-phospho-1-deoxy-D-ribulos-1-ylamino)methylideneamino]-1-(5-phospho-beta-D-ribosyl)imidazole-4-carboxamide); Thermotoga maritima [Lisi 2018]
- 3.1 mM-1 s-1 for L-glutamine (pH 7.0, 30°C); Saccharomyces cerevisiae [Chittur 2000]
- 3.8 mM-1 s-1 for 5-[(5-phospho-1-deoxy-D-ribulos-1-ylamino)methylideneamino]-1-(5-phospho-beta-D-ribosyl)imidazole-4-carboxamide (30°C, pH 7.0, cosubstrate: NH4+, mutant enzyme R239K); Saccharomyces cerevisiae [Myers 2003]
- 3150 mM-1 s-1 for L-glutamine (pH 8.0, 30°C, activated by 5-[(5-phospho-1-deoxy-D-ribulos-1-ylamino)methylideneamino]-1-(5-phospho-beta-D-ribosyl)imidazole-4-carboxamide); Thermotoga maritima [Lisi 2018]
- 3240 mM-1 s-1 for L-glutamine (pH 8.0, 40°C, activated by 5-[(5-phospho-1-deoxy-D-ribulos-1-ylamino)methylideneamino]-1-(5-phospho-beta-D-ribosyl)imidazole-4-carboxamide); Thermotoga maritima [Lisi 2018]
- 37.9 mM-1 s-1 for L-glutamine (pH 8.0, 30°C); Escherichia coli [Klem 1993]
- 4.3 mM-1 s-1 for 5-[(5-phospho-1-deoxy-D-ribulos-1-ylamino)methylideneamino]-1-(5-phospho-beta-D-ribosyl)imidazole-4-carboxamide (30°C, pH 7.0, cosubstrate: NH4+, mutant enzyme K360R); Saccharomyces cerevisiae [Myers 2003]
- 4040 mM-1 s-1 for L-glutamine (pH 8.0, 60°C, activated by 5-[(5-phospho-1-deoxy-D-ribulos-1-ylamino)methylideneamino]-1-(5-phospho-beta-D-ribosyl)imidazole-4-carboxamide); Thermotoga maritima [Lisi 2018]
- 4480 mM-1 s-1 for L-glutamine (pH 8.0, 70°C, activated by 5-[(5-phospho-1-deoxy-D-ribulos-1-ylamino)methylideneamino]-1-(5-phospho-beta-D-ribosyl)imidazole-4-carboxamide); Thermotoga maritima [Lisi 2018]
- 5.5 mM-1 s-1 for 5-[(5-phospho-1-deoxy-D-ribulos-1-ylamino)methylideneamino]-1-(5-phospho-beta-D-ribosyl)imidazole-4-carboxamide (30°C, pH 7.0, cosubstrate: L-glutamine, mutant enzyme R239K); Saccharomyces cerevisiae [Myers 2003]
- 5667 mM-1 s-1 for 5-[(5-phospho-1-deoxy-D-ribulos-1-ylamino)methylideneamino]-1-(5-phospho-beta-D-ribosyl)imidazole-4-carboxamide (pH 8.0, 30°C, cosubstrate: L-glutamine); Escherichia coli [Klem 1993]
- 60 mM-1 s-1 for 5-[(5-phospho-1-deoxy-D-ribulos-1-ylamino)methylideneamino]-1-(5-phospho-beta-D-ribosyl)imidazole-4-carboxamide (30°C, pH 7.0, cosubstrate: L-glutamine, mutant enzyme K258R); Saccharomyces cerevisiae [Myers 2003]
- 600 mM-1 s-1 for 5-[(5-phospho-1-deoxy-D-ribulos-1-ylamino)methylideneamino]-1-(5-phospho-beta-D-ribosyl)imidazole-4-carboxamide (pH 8.0, 25°C, wild-type HisH-HisF complex); Thermotoga maritima [Beismann-Driemeyer 2001]
- 900 mM-1 s-1 for NH4+ (pH 8.5, 25°C, ammonia-dependent reaction of isolated HisF subunit, wild-type); Thermotoga maritima [Beismann-Driemeyer 2001]
- 950 mM-1 s-1 for 5-[(5-phospho-1-deoxy-D-ribulos-1-ylamino)methylideneamino]-1-(5-phospho-beta-D-ribosyl)imidazole-4-carboxamide (pH 7.0, 30°C); Saccharomyces cerevisiae [Chittur 2000]
- for 5-[(5-phospho-1-deoxy-D-ribulos-1-ylamino)methylideneamino]-1-(5-phospho-beta-D-ribosyl)imidazole-4-carboxamide (pH 7.0, 25°C, kinetic constants are determined for wild-type and mutant enzymes); Saccharomyces cerevisiae [Amaro 2005]
- for L-glutamine (pH 7.0, 25°C, kinetic constants are determined for wild-type and mutant enzymes); Saccharomyces cerevisiae [Amaro 2005]

Function:
- malfunction (knockouts of IGPS subunit HisF can increase the susceptibility of bacteria to ß-lactam antibiotics and lessen their infectivity); Thermotoga maritima [Lisi 2017]
- malfunction (the enzyme catalyzes the formation of the imidazole ring in histidine biosynthesis); Saccharomyces cerevisiae [Chaudhuri 2003]
- metabolism (the enzyme catalyzes the step in the histidine biosynthetic pathway located at the branch point to de novo purine biosynthesis); Thermus thermophilus [Omi 2002]
- metabolism (the enzyme is involved in histidine biosynthesis); Escherichia coli, Thermotoga maritima [Klem 1993, Lisi 2018]
- metabolism (the enzyme links histidine and de novo purine biosynthesis); Thermotoga maritima [Beismann-Driemeyer 2001, Douangamath 2002]
- metabolism (the enzyme participates in the pathway of histidine biosynthesis); Saccharomyces cerevisiae [Amaro 2005]
- metabolism (the enzyme represents a junction between histidine biosynthesis and de novo purine biosynthesis); Saccharomyces cerevisiae [Chittur 2000]

Localisation:
- chloroplast; Arabidopsis thaliana [Fujimori 1998]

Variants:
- C9A (mutant of subunit HisF. The catalytic efficiencies kcat/Km of both isolated and complexed tHisF_C9A are not significantly different from wild-type tHisF, ruling out any central catalytic role for the replaced residue); Thermotoga maritima [Beismann-Driemeyer 2001]
- D130N (mutant of subunit HisF. The catalytic efficiency kcat/Km for 5-[(5-phospho-1-deoxy-D-ribulos-1-ylamino)methylideneamino]-1-(5-phospho-beta-D-ribosyl)imidazole-4-carboxamide is decreased by approximately 5 orders of magnitude); Thermotoga maritima [Beismann-Driemeyer 2001]
- D176N (mutant of subunit HisF. Variant tHisF_D176N shows a 40-50 fold decrease in kcat, both in isolated form and in complex with tHisH); Thermotoga maritima [Beismann-Driemeyer 2001]
- D183N (mutant of subunit HisF. The catalytic efficiencies kcat/Km of both isolated and complexed tHisF_D183N are not significantly different from wild-type tHisF, ruling out any central catalytic role for the replaced residue. Both kcat and Km are drastically impaired in the mutant enzyme); Thermotoga maritima [Beismann-Driemeyer 2001]
- D51N (mutant of subunit HisF. The catalytic efficiencies kcat/Km of both isolated and complexed tHisF_D51N are not significantly different from wild-type tHisF, ruling out any central catalytic role for the replaced residue); Thermotoga maritima [Beismann-Driemeyer 2001]
- D98A (HisF subunit mutant, mutation reduces glutaminase activity to 3% compared to activity of wild-type enzyme); Thermotoga maritima [Lisi 2017]
- K19A (HisF subunit mutant, mutation reduces glutaminase activity to 3% compared to activity of wild-type enzyme); Thermotoga maritima [Lisi 2017]
- K19S (mutant of subunit HisF. The ammonia-dependent reactions of isolated tHisF_K19S are similarly efficient as those of wild-type tHisF. In contrast, the efficiencies of the glutamine-dependent reactions of the tHisHtHisF_K19S complex are significantly impaired); Thermotoga maritima [Beismann-Driemeyer 2001]
- K258A (about 2600fold decrease in kcat/Km for glutamine dependent cyclase reaction, basal and stimulated glutaminase functions are not altered. The stoichiometry of reaction glutamine: 5-[(5-phospho-1-deoxy-D-ribulos-1-ylamino)methylideneamino]-1-(5-phospho-beta-D-ribosyl)imidazole-4-carboxamide turnover is 43:1 compared to wild-type value 1:1); Saccharomyces cerevisiae [Myers 2003]
- K258R (about 20fold decrease in kcat/Km for glutamine dependent cyclase reaction,basal and stimulated glutaminase functions are not altered. The stoichiometry of reaction glutamine: 5-[(5-phospho-1-deoxy-D-ribulos-1-ylamino)methylideneamino]-1-(5-phospho-beta-D-ribosyl)imidazole-4-carboxamide turnover is 43:1 compared to wild-type value 3:1); Saccharomyces cerevisiae [Myers 2003]
- K360A (formation of a larger opening between chamber I and chamber II, mutation results in a threefold decrease in the overall reaction stoichiometry. Although the mutation facilitates the passage of ammonia into the channel, without the lysine side chain the ammonia diffuses more easily around the interface); Saccharomyces cerevisiae [Amaro 2005]
- K360A (synthase activity is similar to wild type. The stoichiometry of the reaction is 3:1 indicating some degree of uncoupling due to loss of ammonia); Saccharomyces cerevisiae [Myers 2003]
- K360R (synthase activity is similar to wild type. The mutant retains both structural and functional integrity of the enzyme in the case of glutaminase functions); Saccharomyces cerevisiae [Myers 2003]
- N103A (mutant of subunit HisF. The catalytic efficiencies kcat/Km of both isolated and complexed tHisF_N103A are not significantly different from wild-type tHisF, ruling out any central catalytic role for the replaced residue); Thermotoga maritima [Beismann-Driemeyer 2001]
- R239A (a 1000fold reduction in kcat/Km is observed in the glutamine dependent synthase reaction. The stoichiometry of reaction glutamine: 5-[(5-phospho-1-deoxy-D-ribulos-1-ylamino)methylideneamino]-1-(5-phospho-beta-D-ribosyl)imidazole-4-carboxamide turnover is 43:1 compared to wild-type value 122:1); Saccharomyces cerevisiae [Myers 2003]
- R239A (the mutation creates a large hole in the exposed side of the interface, the mutation results in a 1000 decrease in kcat/Km values for the cyclase reaction, the mutation allows bulk water molecules to penetrate chamber II, thereby disrupting the passage of ammonia and destroying the tightly coupled reaction kinetics); Saccharomyces cerevisiae [Amaro 2005]
- R239H (a 1000fold reduction in kcat/Km is observed in the glutamine dependent synthase reaction. The stoichiometry of reaction glutamine: 5-[(5-phospho-1-deoxy-D-ribulos-1-ylamino)methylideneamino]-1-(5-phospho-beta-D-ribosyl)imidazole-4-carboxamide turnover is 43:1 compared to wild-type value 154:1); Saccharomyces cerevisiae [Myers 2003]
- R239K (a 1000fold reduction in kcat/Km is observed in the glutamine dependent synthase reaction. The stoichiometry of reaction glutamine: 5-[(5-phospho-1-deoxy-D-ribulos-1-ylamino)methylideneamino]-1-(5-phospho-beta-D-ribosyl)imidazole-4-carboxamide turnover is 43:1 compared to wild-type value 40:1); Saccharomyces cerevisiae [Myers 2003]
- T78M (mutant enzyme with reduced catalytic activity); Thermotoga maritima [Liebold 2010]
- V12A (HisF subunit mutant, mutation reduces glutaminase activity to 70% compared to activity of wild-type enzyme); Thermotoga maritima [Lisi 2017]
- V48A (HisF subunit mutant, mutation reduces glutaminase activity to 3% compared to activity of wild-type enzyme); Thermotoga maritima [Lisi 2017]
- Y144F (no loss in protein function occurrs with the Y138F mutation. This indicates that the main function of this residue is to prevent bulk water from entering the interface during the reaction and keep ammonia sequestered within the intermolecular channel); Saccharomyces cerevisiae [Amaro 2005]

Subunits:
- subunit HisH from Zymomonas mobilis (zmHisH) binds with high affinity to the reconstructed subunit HisF from the last universal common ancestor (LUCA-HisF) but not to subunit HisF from Pyrobaculum arsenaticum (paHisF), which differ by 103 residues. Phe74 of LUCA-HisF is decisive for its affinity for zmHisH; Zymomonas mobilis, Pyrobaculum arsenaticum [Holinski 2017]
- dimer (1 * 21653 (subunit HisH) + 1 * 28454 (subunit HisF), calculated from sequence, HisH and HisF proteins form a stable 1:1 dimeric complex that constitutes the IGP synthase holoenzyme); Escherichia coli [Klem 1993]
- dimer (imidazole glycerol phosphate synthase constitutes a bienzyme complex of the glutaminase subunit HisH and the synthase subunit HisF. Isolated tHisH shows no detectable glutaminase activity but is stimulated by complex formation with tHisF to which either the product imidazole glycerol phosphate or a substrate analogue are bound); Thermotoga maritima [Beismann-Driemeyer 2001]
- dimer (the enzyme is a 1:1 complex of the glutaminase subunit HisH and the cyclase subunit HisF. Subunit HisF contains three distinct internal cavities, which can be identified by xenon-induced chemical shift changes of the neighboring amino acid residues. Two of these cavities are located at the active site at opposite ends of the substrate N'-[(5'-phosphoribulosyl)formimino]-5-aminoimidazole-4-carboxamide ribonucleotide binding groove. The third cavity is located in the interior of the central beta-barrel of HisF and overlaps with the putative ammonia transport channel); Thermotoga maritima [Liebold 2010]
- heterodimer (the structure of the enzyme provides a model how ammonia is channeled over a distance of about 25 A. The larger part of the putative ammonia tunnel is provided by the interior of the beta barrel of subunit HisF, which has a (betaalpha)8 fold); Thermotoga maritima [Douangamath 2002]
- monomer (1 * 61000, SDS-PAGE); Saccharomyces cerevisiae [Chittur 2000]
- monomer (1 * 61082, calculated from sequence); Saccharomyces cerevisiae [Chittur 2000]

Molecular weight:
- 47500 Da (1:1 dimeric complex of HisH and HisF proteins, gel filtration); Escherichia coli [Klem 1993]
- 55000 Da (gel filtration); Saccharomyces cerevisiae [Chittur 2000]
- 57000 Da (equilibrium sedimentation); Saccharomyces cerevisiae [Chittur 2000]
- 61000 Da (SDS-PAGE); Saccharomyces cerevisiae [Chittur 2000]
- 61003 Da (MALDI MS); Saccharomyces cerevisiae [Chittur 2000]
- 61082 Da (calculated from sequence); Saccharomyces cerevisiae [Chittur 2000]

pH optimum:
- 6-8 (activity with glutamine); Escherichia coli [Klem 1993]
- 7 (assay at); Saccharomyces cerevisiae [Amaro 2005]
- 7 (glutamine-dependent activity); Saccharomyces cerevisiae [Chittur 2000]
- 7-8.5 (NH4+-dependent activity); Saccharomyces cerevisiae [Chittur 2000]
- 8 (assay at); Thermotoga maritima [Lisi 2018]
- 8-9 (activity with NH4+); Escherichia coli [Klem 1993]

pH range:
- 6-9.5 (the pH optimum with glutamine is broad over the range of values from 6.0 to 8.0 but diminishes to 85% at pH 8.5 and 22% at pH 9.5); Escherichia coli [Klem 1993]

Temperature optimum:
- 30 °C (assay at); Escherichia coli, Thermotoga maritima [Klem 1993, Lisi 2018]

Temperature range:
- 30-70 °C (binding of the allosteric effector ligand 5-[(5-phospho-1-deoxy-D-ribulos-1-ylamino)methylideneamino]-1-(5-phospho-beta-D-ribosyl)imidazole-4-carboxamide stimulates millisecond timescale motions in IGPS that enhance its catalytic function. Allosteric activation decreases to 65-fold at 70°C, compared to 4200-fold at 30°C); Thermotoga maritima [Lisi 2018]

Storage:
- -80°C, stored without loss of activity; Saccharomyces cerevisiae [Chittur 2000]

Crystal structure:
- crystal structure of a ternary complex of the substrate 5-[(5-phospho-1-deoxy-D-ribulos-1-ylamino)methylideneamino]-1-(5-phospho-beta-D-ribosyl)imidazole-4-carboxamide modified by the glutamine analogue acvicin at 2.5 A. Crystal structure of the free enzyme at 2.4 A; Saccharomyces cerevisiae [Chaudhuri 2003]
- crystals of subunit hisF are obtained by the hanging-drop vapor diffusion method at 20°C. The three-dimensional structure of the enzyme from Thermus thermophilus HB8 is determined at 2.3 A resolution, and compared with the structures for the yeast and Thermotoga maritima enzymes; Thermus thermophilus [Omi 2002]
- the structure is determined by molecular replacement and refined at 2.0 A resolution to a crystallographic R factor of 20.6% and a free R of 22.7%. The structure adopts a classic (beta/alpha)8 barrel fold and has networks of surface salt bridges that may contribute to thermostability; Pyrobaculum aerophilum [Banfield 2001]
- vapor diffusion method; Thermotoga maritima [Douangamath 2002]

Cloning:
- catalytically active yeast HIS7 is expressed in Escherichia coli under the control of T7 polymerase promoter; Saccharomyces cerevisiae [Chittur 2000]
- Escherichia coli HB101 is transferred with plasmid, pUC119-hisF or pUC119-hisH. Both proteins are overexpressed in separate cells; Thermus thermophilus [Omi 2002]
- expression in Escherichia coli BL21(DE3); Thermotoga maritima [Lisi 2018, Liebold 2010]
- expression in Escherichia coli FB1; Escherichia coli [Klem 1993]
- expression of HisF from Pyrobaculum arsenaticum {DSM 13514} in Escherichia coli BL21-Gold (DE3); Zymomonas mobilis [Holinski 2017]
- expression of HisF from Thermotoga maritima or Pyrobaculum arsenaticum {DSM 13514} in Escherichia coli BL21-Gold (DE3); Pyrobaculum arsenaticum [Holinski 2017]
- tHisH and tHisF from Thermotoga maritima are produced in Escherichia coli; Thermotoga maritima [Beismann-Driemeyer 2001]

Purification:
- His-tagged IGP synthase; Saccharomyces cerevisiae [Amaro 2005]
- recombinant enzyme; Saccharomyces cerevisiae [Chittur 2000]

Application:
- agriculture (development of allosteric antibiotics, herbicides, and antifungal compounds because the enzyme is absent in mammals but provides an entry point to fundamental biosynthetic pathways in plants, fungi, and bacteria); Thermotoga maritima [Rivalta 2016]
- drug development (the enzyme is a potential therapeutic target absent in mammals but present in bacteria, plants, and fungi. Many plant and human pathogens that infect the immunocompromised patient have an IGPS that is highly homologous to the Saccharomyces cerevisiae and Thermotoga maritima enzymes); Thermotoga maritima [Lisi 2017]
- pharmacology (development of allosteric antibiotics, herbicides, and antifungal compounds because the enzyme is absent in mammals but provides an entry point to fundamental biosynthetic pathways in plants, fungi, and bacteria); Thermotoga maritima [Rivalta 2016]
- pharmacology (the enzyme is a potential therapeutic target absent in mammals but present in bacteria, plants, and fungi. Many plant and human pathogens that infect the immunocompromised patient have an IGPS that is highly homologous to the Saccharomyces cerevisiae and Thermotoga maritima enzymes); Thermotoga maritima [Lisi 2017]

Names used:
- glutamine amidotransferase/cyclase; Arabidopsis thaliana [Fujimori 1998]
- gps; Thermotoga maritima [Lisi 2018]
- HIS7; Saccharomyces cerevisiae [Chittur 2000]
- HisF:HisH complex; Zymomonas mobilis, Pyrobaculum arsenaticum [Holinski 2017]
- hisFH; Escherichia coli [Klem 1993]
- hisHF; Arabidopsis thaliana [Fujimori 1998]
- IGP synthase; Escherichia coli, Saccharomyces cerevisiae [Klem 1993, Myers 2003, Amaro 2005, Chittur 2000]
- IGPS; Saccharomyces cerevisiae, Thermotoga maritima [Chaudhuri 2003, Rivalta 2016, Lisi 2018, Lipchock 2009, Lisi 2017]
- ImGP synthase; Thermotoga maritima, Zymomonas mobilis, Pyrobaculum arsenaticum [Liebold 2010, Holinski 2017, Douangamath 2002]

References:
[Banfield 2001] Banfield, M.J.; Lott, J.S.; Arcus, V.L.; McCarthy, A.A.; Baker, E.N. Structure of HisF, a histidine biosynthetic protein from Pyrobaculum aerophilum (2001), Acta Crystallogr. Sect. D, 57, 1518-1525 .
[Klem 1993] Klem, T.J.; Davisson, V.J. Imidazole glycerol phosphate synthase the glutamine amidotransferase in histidine biosynthesis (1993), Biochemistry, 32, 5177-5186 .
[Chaudhuri 2003] Chaudhuri, B.N.; Lange, S.C.; Myers, R.S.; Davisson, V.J.; Smith, J.L. Toward understanding the mechanism of the complex cyclization reaction catalyzed by imidazole glycerolphosphate synthase crystal structures of a ternary complex and the free enzyme (2003), Biochemistry, 42, 7003-7012 .
[Myers 2003] Myers, R.S.; Jensen, J.R.; Deras, I.L.; Smith, J.L.; Davisson, V.J. Substrate-induced changes in the ammonia channel for imidazole glycerol phosphate synthase (2003), Biochemistry, 42, 7013-7022 .
[Rivalta 2016] Rivalta, I.; Lisi, G.P.; Snoeberger, N.S.; Manley, G.; Loria, J.P.; Batista, V.S. Allosteric communication disrupted by a small molecule binding to the imidazole glycerol phosphate synthase protein-protein interface (2016), Biochemistry, 55, 6484-6494 .
[Amaro 2005] Amaro, R.E.; Myers, R.S.; Davisson, V.J.; Luthey-Schulten, Z.A. Structural elements in IGP synthase exclude water to optimize ammonia transfer (2005), Biophys. J., 89, 475-487 .
[Fujimori 1998] Fujimori, K.; Ohta, D. An Arabidopsis cDNA encoding a bifunctional glutamine amidotransferase/cyclase suppresses the histidine auxotrophy of a Saccharomyces cerevisiae his7 mutant (1998), FEBS Lett., 428, 229-234 .
[Lisi 2018] Lisi, G.; Currier, A.; Loria, J. Glutamine hydrolysis by imidazole glycerol phosphate synthase displays temperature dependent allosteric activation (2018), Front. Mol. Biosci., 5, 4 .
[Omi 2002] Omi, R.; Mizuguchi, H.; Goto, M.; Miyahara, I.; Hayashi, H.; Kagamiyama, H.; Hirotsu, K. Structure of imidazole glycerol phosphate synthase from Thermus thermophilus HB8 open-closed conformational change and ammonia tunneling (2002), J. Biochem., 132, 759-765 .
[Beismann-Driemeyer 2001] Beismann-Driemeyer, S.; Sterner, R. Imidazole glycerol phosphate synthase from Thermotoga maritima. Quaternary structure, steady-state kinetics, and reaction mechanism of the bienzyme complex (2001), J. Biol. Chem., 276, 20387-20396 .
[Lipchock 2009] Lipchock, J.; Loria, J.P. Millisecond dynamics in the allosteric enzyme imidazole glycerol phosphate synthase (IGPS) from Thermotoga maritima (2009), J. Biomol. NMR, 45, 73-84 .
[Lisi 2017] Lisi, G.P.; East, K.W.; Batista, V.S.; Loria, J.P. Altering the allosteric pathway in IGPS suppresses millisecond motions and catalytic activity (2017), Proc. Natl. Acad. Sci. USA, 114, E3414-E3423 .
[Chittur 2000] Chittur, S.V.; Chen, Y.; Davisson, V.J. Expression and purification of imidazole glycerol phosphate synthase from Saccharomyces cerevisiae (2000), Protein Expr. Purif., 18, 366-377 .
[Liebold 2010] Liebold, C.; List, F.; Kalbitzer, H.R.; Sterner, R.; Brunner, E. The interaction of ammonia and xenon with the imidazole glycerol phosphate synthase from Thermotoga maritima as detected by NMR spectroscopy (2010), Protein Sci., 19, 1774-1782 .
[Holinski 2017] Holinski, A.; Heyn, K.; Merkl, R.; Sterner, R. Combining ancestral sequence reconstruction with protein design to identify an interface hotspot in a key metabolic enzyme complex (2017), Proteins, 85, 312-321 .
[Douangamath 2002] Douangamath, A.; Walker, M.; Beismann-Driemeyer, S.; Vega-Fernandez, M.C.; Sterner, R.; Wilmanns, M. Structural evidence for ammonia tunneling across the (beta alpha)(8) barrel of the imidazole glycerol phosphate synthase bienzyme complex (2002), Structure, 10, 185-193 .